# yybP-ykoY regulon

Organism: Streptococcus agalactiae 2603V/R
Source: RegPrecise 3
Regulator type: RNA regulatory element
Size: 1 genes in 1 operons
Method: comparative genomics reconstruction; positions are relative to the first gene's start codon

Regulated operons:
- atcL. Element: TTAACATATCAAGGG... at -146 (score 71.9). Genes: atcL (SAG0514): Calcium-transporting ATPase (EC 3.6.3.8).

Regulator family: RF00080
Regulog: yybP-ykoY - Streptococcaceae
